Pathway map of Phenylalanine, Tyrosine, and Tryptophan Biosynthesis (map 00400) predicted in S
Host Transcriptional Response of Sclerotinia sclerotiorum Induced by the Mycoparasite Coniothyrium minitans. Huizhang Zhao, et al. Front Microbiol. 2020;11:183. PMC7026392, F4

The pathway map of Phenylalanine, Tyrosine, and Tryptophan Biosynthesis (map 00400) predicted in S. sclerotiorum and the DEGs enriched in the pathway induced by C. minitans. The italics are the genes putatively involved in the phenylalanine, tyrosine, and tryptophan biosynthesis process. The numbers in the green block are the EC (Enzyme Commission) numbers in enzyme nomenclature databasehttps://enzyme.expasy.org/ and were predicted to be encoded by genes presented near the green box. During the early interactional stages of S. sclerotiorum induced by C. minitans, the gene expression identified in the biosynthesis process was detected in the interactional transcriptome and confirmed by using qRT-PCR. In bar charts, the lines show the relative expression from RNA_seq and the bars represent the data from qRT-PCR. The gene expression of 0 hpi was set as 1 and the error bar was calculated with three replications. The KEGG pathway of map00400 was download from https://www.kegg.jp/ and the gray oval frames are predicted to be the related pathways of the phenylalanine, tyrosine, and tryptophan biosynthesis process.

Text mining of the figure suggests these Homo sapiens genes: CBX5, BPI
